Grhl2: innate immunity interactions
Curated in InnateDB. Organism: Mus musculus.

Grhl2 interacts with Tal1 (physical association; Grhl2 dna). chromatin immunoprecipitation assay, hematopoietic progenitor cell, hematopoietic cell line, PMID 19346495